Pathway figure: Simplified diagram of the Ras/ERK pathway and SST effects through PTPs, SHP-1 and SHP-2
Paper: Somatostatin receptor biology in neuroendocrine and pituitary tumours: part 1 – molecular pathways. Mehtap Cakir, et al. J Cell Mol Med. 2010 Nov;14(11):2570-2584. PMC4373477, F1
Text mining of the figure suggests these Homo sapiens genes: SST, GRB2, TSC2, TSC1, SRC, ATF1, CCND1, ELK1
Text mining of the figure suggests these Mus musculus genes: Sst, ras, Grb2, Tsc2, Tsc1, Src, H3, Atf1, Ccnd1, Myc, Elk1

Caption: A simplified diagram of the Ras/ERK pathway and SST effects through PTPs, SHP-1 and SHP-2. Yellow lines show activation, red lines show inhibition of the corresponding protein. Note SHP-1 and SHP-2 inhibition of growth factor receptors, SHP-1 inhibition of ERK 1/2, SHP-2 inhibition of Raf kinase shown in blue lines. Src and SHP-2 activates SHP-1. As a result, SHP-1 and SHP-2 lead the cells to accumulate in G1 phase and inhibit entry in the S phase of the cell cycle. For simplicity the SSTR subtype-specific effects has not been shown separately. Abbreviations: ATF1, activating transcription factor; CcnD1, cyclin D1; CREB, cAMP responsive element binding protein; ERK, extracellular signal-regulated protein kinase; GAP, GTPase-activating protein; GEF, guanine nucleotide exchange factor; GRB2, growth factor receptor binding protein 2; KSR, kinase suppressor of Ras; mTOR, mammalian Target of Rapamycin; MEK, mitogen-activated protein/extracellular signal-regulated kinase (ERK) kinase; MSK, mitogen and stress activated kinase; NF-κB, nuclear factor-κB; p90RSK, p90 ribosomal S6 kinase; RTK, receptor tyrosine kinase; Src, cytosolic tyrosine kinase; SHP-1, SH-2 domain containing cytosolic tyrosine phosphatase 1; SHP-2, SH-2 domain containing cytosolic tyrosine phosphatase 2; SOS, mammalian son-of-sevenless; SST, somatostatin; SSTR, somatostatin receptor.
